SF3B3 (splicing factor 3b, subunit 3, 130kDa)
Signalling relations curated in SPIKE. Organism: Homo sapiens.

- Member of: SF3B (complex)
- Interacts with: SMNDC1 (Y2H) [PMID 17145710, 17353931]; NOL12 (Y2H) [PMID 17145710]; DEGS1 (Y2H) [PMID 17145710, 17353931]; DBP [PMID 15140983]; CFLAR (Y2H) [PMID 17145710, 17353931]; DLG3 (Y2H) [PMID 16169070]; YWHAG (Y2H) [PMID 15324660, 17145710]; YWHAZ [PMID 15161933]; HCK (Y2H) [PMID 17145710]; SNRPN (Y2H) [PMID 17145710, 17353931]; SNURF (IP) [PMID 17353931]; TNFRSF10D (Y2H) [PMID 17145710, 17353931]; WWOX [PMID 16055720]; RNPS1 (Y2H) [PMID 17145710, 17353931]; MPP3 (IP) [PMID 16169070]; SF3A2 [PMID 17332742]; WBP4 [PMID 16055720]